Nox3 (MGI:MGI:2681162)
Organism: Mus musculus
Type: Gene Ontology causal activity model

Annotated activities:
- Nox3 acts causally upstream of or within superoxide anion generation [PMID 15326186]
- Nox3 acts causally upstream of or within temperature homeostasis [PMID 12434016]
- Nox3 acts causally upstream of or within detection of gravity [PMID 10491954]
- Nox3 acts causally upstream of or within otolith development [PMID 10491954]
- Nox3 acts causally upstream of or within response to gravity [PMID 12434016]
- Nox3 has protein binding [PMID 17140397]
- Nox3 has superoxide-generating NAD(P)H oxidase activity [PMID 15326186]
Other statements:
- Nox3 (located in cytoplasm) [PMID 17140397]
- Nox3 (part of NADPH oxidase complex) [PMID 17140397]